SynGO synapse annotation of Adgrb1
Organism: Rattus norvegicus
Type: Gene Ontology causal activity model
Rationale: Fig 1 BAI1 is expressed in neurons and localizes to excitatory synapses. 1b Literal "We posited that BAI1 might be synaptogenic because of its presence in dendritic spines, apparent even in a low-magnification image of a mature hippocampal neuron" 1d Literal "Comparing the gradient of BAI1 staining from spine heads to immediately adjacent segments of dendritic shaft revealed that BAI1 was enriched in spine heads to an extent similar to PSD95, whereas acetylated tubulin was enriched in dendritic shafts and EGFP filled both regions equally. 1e Literal "Strikingly, even overexpressed BAI1 targeted strongly to spines 1f Literal "First, we biochemically purified synapses and found that BAI1 was enriched in the PSD fraction, although to a lower extent than PSD95 1g Literal "Second, we stained mature cultured neurons for BAI1 and the synaptic markers PSD95 or GluR1 (Fig. 1G). In both cases, BAI1 colocalized significantly with these markers in spines, indicative of synaptic localization." 9/11/2017 Pim - Based on the known transmembrane topology of the protein, the "integral component of ... membrane" term was chosen. - Postsynaptic localization is directly shown in the paper. Term 'integral component of postsynaptic membrane (GO:0099055)' was inferred from TM domains and known rol in cell adhesion.. Experimental description: Experiments were done in rats hippocampus neurons Literal "Hippocampal neurons were cultured from E19 Long-Evans rats as described previously." 9/11/2017 Pim - Overexpressed BAI1 protein is of human species; "Human BAI1 was obtained from Y. Nakamura (University of Tokyo) ". Since endogenous rat protein was also visualized annotation is made against rat species.

Annotated activities:
1. activity of Adgrb1 [PMID 23595754]
   occurs in: postsynaptic membrane (part of glutamatergic synapse (part of hippocampal formation)) [PMID 23595754]

Gene products: Adgrb1